Organism: Homo sapiens

Regulation collected from pathway and interaction resources:
GPR37 (Prosaposin receptor GPR37) acts on [this gene product] [Cellinker; PMID 28298427]
MYC (Myc proto-oncogene protein) inhibits [this gene product] [SPIKE; PMID 17093053]
GLI1 (Transcription activator GLI1) induces transcription of [this gene product] [TFactS; PMID 19095649]
hsa-miR-300 targets the mRNA of [this gene product] [miRTarBase; PMID 33344772]
Binding partners, no direction known: UBQLN4 [HPRD, SPIKE; PMID 16713569]

Intercellular roles and location: adhesion, cell adhesion, intracellular, plasma membrane, transmembrane

Target: FA2H
Identifier: Q7L5A8
Protein name: Fatty acid 2-hydroxylase